KBTBD7
Organism: Homo sapiens
Identifier: Q8WVZ9
Protein name: Kelch repeat and BTB domain-containing protein 7

Regulation collected from pathway and interaction resources:
- STAT6 (Signal transducer and activator of transcription 6) regulates transcription of KBTBD7 [PAZAR; PMID 21828071]
- TP53 (Cellular tumor antigen p53) induces transcription of KBTBD7 [HOCOMOCO, HTRI, HTRIdb, JASPAR, DoRothEA confidence C; PMID 16980608]
- Binding partners, no direction known: BLMH [HPRD, SPIKE; PMID 16189514]; CUL3 [HINT, InnateDB, IntAct; PMID 20562859, 30190310, 33961781, 34591642, 21145461, 25684205]; GABARAP [HINT, IntAct; PMID 20562859, 25684205]; GABARAPL1 [HINT, IntAct, SPIKE; PMID 20562859, 25684205, 25416956]; GABARAPL2 [HINT, IntAct, Lit-BM-17; PMID 20562859, 25684205, 21900206]; KBTBD6 [HINT, IntAct; PMID 20562859, 26496610, 33961781, 25684205]; KBTBD8 [HINT, IntAct; PMID 30190310, 33961781]; MAP1LC3B [HINT, HPRD, IntAct, Lit-BM-17, SPIKE; PMID 20562859, 25684205, 16169070, 21900206]; MAP1LC3C [HINT, IntAct; PMID 20562859, 25684205]; SYNE3 [HPRD, SPIKE; PMID 16169070]

Intercellular roles and location: intracellular